BCKDHA (Homo sapiens): relations recorded in Recon X
The pairs below are inferred automatically from reactions and complexes. Any citations are for those, not for the pair itself.

BCKDHA catalyses a step that follows the step catalysed by ACAA2 [PMID 1429740, 2188967, 2914958, 4721607, 7649996, 7775433 and 15 more]; ACADM [PMID 9665099, 11013238]; ACADS [PMID 9665099, 11013238]; ACAT1 [PMID 676035, 1429740, 2188967, 2365818, 2914958, 3718468 and 8 more]; ACOT2 [PMID 1429740, 2188967, 2365818, 2914958, 3718468, 7918575 and 19 more]; ACOT7 [PMID 1429740, 2365818, 2914958, 3718468, 9153233, 9621512 and 9 more]; ACOX1 [PMID 7649996, 7775433, 9665099, 9862787, 10407780, 10709654 and 5 more]; ACSL1 [PMID 1429740, 2914958, 9784915, 10479480, 10675551, 11707336]; ACSL3 [PMID 1429740, 2914958, 9784915, 10479480, 10675551, 11707336]; ACSL4 [PMID 1429740, 2914958, 9784915, 10479480, 10675551, 11707336]; ACSL5 [PMID 1429740, 2914958, 9784915, 10479480, 10675551, 11707336]; ADH1A [PMID 1429740, 2914958]; ADH1B [PMID 1429740, 2914958]; ADH1C [PMID 1429740, 2914958]; ADH4 [PMID 1429740, 2914958]; ADH5 [PMID 1429740, 2914958]; ADH6 [PMID 1429740, 2914958]; ADH7 [PMID 1429740, 2914958]; ALAS1 [PMID 1429740, 1939222, 2095458, 2188967, 2263504, 2365818 and 8 more]; ALAS2 [PMID 1429740, 1939222, 2095458, 2188967, 2263504, 2365818 and 8 more]; BCAT2 [PMID 1429740, 2188967, 2365818, 2914958, 6933702, 7918575 and 8 more]; CPT2 [PMID 1429740, 1528846, 2365818, 2914958, 3718468, 9621512]; CRAT [PMID 1429740, 2365818, 2914958, 3718468, 3759988, 9621512 and 2 more]; CS [PMID 1429740, 2188967, 2914958, 6824331, 7918575, 9792662 and 9 more]; CYP24A1 [PMID 9665099, 11012668, 11013238].
BCKDHA catalyses a step that follows the step catalysed by ECHS1 [PMID 1429740, 2914958, 8188708, 11580916]; ENPP1 [PMID 1121274, 1429740, 1679347, 2914958, 3194209, 6378901 and 1 more]; ENTPD1 [PMID 1429740, 2914958, 7592562, 9665099, 11013238, 11923312 and 6 more]; ENTPD3 [PMID 1429740, 2914958, 7592562, 9665099, 11013238, 11923312 and 6 more]; ENTPD8 [PMID 1429740, 2914958, 7592562, 9665099, 11013238, 11923312 and 6 more]; GCAT [PMID 1429740, 2263504, 2365818, 2914958, 3718468, 9621512 and 1 more]; GLYAT [PMID 657530, 931988, 1429740, 2188967, 2365818, 2914958 and 12 more]; GPX4 [PMID 9665099, 11013238, 12427732]; HADHB [PMID 1429740, 2188967, 2914958, 7649996, 7775433, 7918575 and 14 more]; HMGCS2 [PMID 1429740, 2188967, 2365818, 2914958, 3718468, 7893153 and 6 more]; MCAT [PMID 1429740, 2188967, 2914958, 7918575, 10745006, 11839747 and 2 more]; MCCC1 [PMID 1429740, 2914958, 7059658]; MCCC2 [PMID 1429740, 2914958, 7059658]; NAGS [PMID 1429740, 2188967, 2365818, 2914958, 3718468, 7126172 and 9 more]; PANK1 [PMID 1121274, 1429740, 1679347, 2914958, 3194209, 6378901 and 1 more]; PANK2 [PMID 1121274, 1429740, 1679347, 2914958, 3194209, 6378901 and 1 more]; PANK3 [PMID 1121274, 1429740, 1679347, 2914958, 3194209, 6378901 and 1 more]; PANK4 [PMID 1121274, 1429740, 1679347, 2914958, 3194209, 6378901 and 1 more]; PRDX3 [PMID 9665099, 11013238, 12427732]; SCD [PMID 1429740, 2914958, 8076640, 9620315]; SCD5 [PMID 1429740, 2914958, 8076640, 9620315]; SCP2 [PMID 1429740, 2914958, 10706581]; SDS [PMID 34392, 1429740, 2914958, 3718468, 6151837, 7696329 and 4 more]; SLC25A16 [PMID 1429740, 2188967, 2914958, 7918575, 10745006, 11158296 and 5 more]; SOD2 [PMID 9376114, 9665099, 11013238, 12649272].
BCKDHA catalyses a step that follows the step catalysed by SPR [PMID 1429740, 1735445, 1988962, 2355017, 2914958, 6361812 and 1 more]; SUCLA2 [PMID 1429740, 2188967, 2914958, 7918575, 9765290, 9765291 and 9 more]; SUCLG1 [PMID 1429740, 2188967, 2914958, 7918575, 9765290, 9765291 and 10 more]; SUCLG2 [PMID 1429740, 2188967, 2914958, 7918575, 9765290, 9765291 and 9 more]; TST [PMID 1953758, 9070219, 9665099, 11013238]; TUBA8 [PMID 1429740, 2914958, 8188708, 11580916].
BCKDHA catalyses a step that precedes the step catalysed by ACAA2 [PMID 1429740, 2914958, 9469587, 9819701, 10407780]; ACAD8 [PMID 1429740, 2365818, 2914958, 11013134]; ACADM [PMID 1429740, 2914958, 11013134]; ACADSB [PMID 1429740, 2914958, 9621512, 11013134]; BCKDHB [PMID 1429740, 2699399, 2914958, 9665099]; CAT [PMID 1657986, 3755525, 9665099, 11013238]; DBI [PMID 1429740, 2914958, 8001684, 11859412, 16908521, 20511713]; GLYAT [PMID 1429740, 2914958, 3707752]; GPX4 [PMID 9665099, 11013238, 12427732]; HADHB [PMID 1429740, 2914958, 9469587, 9819701, 10407780]; IVD [PMID 1429740, 2365818, 2914958, 7640268, 9214289]; LEFTY1 [PMID 1429740, 2914958, 3597357, 9214289]; PRDX3 [PMID 9665099, 11013238, 12427732]; PYCR1 [PMID 1429740, 2914958, 3597357, 9214289]; PYCR2 [PMID 1429740, 2914958, 3597357, 9214289]; PYCR3 [PMID 1429740, 2914958, 3597357, 9214289]; TST [PMID 1953758, 9070219, 9665099, 11013238].
BCKDHA controls consumption of 3-methyl-2-oxobutanoate [PMID 1429740, 2188967, 2365818, 2914958, 7918575, 10745006 and 2 more]; 3-methyl-2-oxovalerate [PMID 1429740, 2188967, 2914958, 7918575, 10745006, 11839747 and 1 more]; 4-methyl-2-oxopentanoate [PMID 1429740, 2188967, 2365818, 2914958, 7918575, 10745006 and 2 more]; coenzyme A(4-) [PMID 1429740, 2188967, 2365818, 2914958, 3718468, 7918575 and 4 more]; hydrogen peroxide [PMID 9665099, 11013238]; hypothiocyanous acid [PMID 9665099, 11013238]; thiocyanate [PMID 9665099, 11013238].
BCKDHA controls production of 2-methylbutanoyl-CoA(4-) [PMID 1429740, 2914958, 9621512]; hydrogen peroxide [PMID 9665099, 11013238]; hypothiocyanous acid [PMID 9665099, 11013238]; isobutyryl-CoA(4-) [PMID 1429740, 2188967, 2365818, 2914958, 7918575, 10745006 and 2 more]; isovaleryl-CoA(4-) [PMID 1429740, 2188967, 2365818, 2914958, 7918575, 10745006 and 2 more]; thiocyanate [PMID 9665099, 11013238].
BCKDHA is in a complex with BCKDHB [PMID 3593587, 10745006, 14681455, 17329260]; DBT [PMID 3593587, 10745006, 14681455, 17329260]; DLD [PMID 3593587, 10745006, 14681455, 17329260].